MDMB-CHMICA
KEGG compound C22787
Also called: Methyl (2S)-2-(1-cyclohexylmethyl-1H-indole-3-carboxamido)-3,3-dimethylbutanoate

[Properties]
Formula: C23H32N2O3
Exact mass: 384.2413
Mol weight: 384.51

[Classification]
Narcotics and psychotropics in Japan [br08308.html] > Narcotics by Cabinet Order Article 1 (163 substances)

[Cross-references]
CAS: 1971007-95-0
PubChem: 497620142
